MNXR135951: Phospholipase A1 (phosphatidylethanolamine, n-C16:1) (periplasm)

Reaction: 2-Acyl-sn-glycero-3-phosphoethanolamine hexadec-9-enoyl (MNXM146495) + hexadecenoate (MNXM900) = phosphatidylethanolamine dihexadec-9enoyl (MNXM1945) + H2O (WATER)
Not balanced or not checked.
Compounds:
- 2-Acyl-sn-glycero-3-phosphoethanolamine hexadec-9-enoyl (MNXM146495; seedM:cpd15340)
- hexadecenoate (MNXM900; seedM:cpd15237)
- phosphatidylethanolamine dihexadec-9enoyl (MNXM1945; seedM:cpd15532)
- H2O (WATER; mnx:WATER), H2O, charge 0, SMILES [H]O[H]
EC numbers: 3.1.1.32 (phospholipase A1)

The same reaction in each source database:
- ModelSEED rxn09134 (Phospholipase A1 (phosphatidylethanolamine, n-C16:1) (periplasm); PLIPA1E161pp; Phospholipase A1 (phosphatidylethanolamine, n-C16:1)): H2O + phosphatidylethanolamine dihexadec-9enoyl = H+ + hexadecenoate + 2-Acyl-sn-glycero-3-phosphoethanolamine hexadec-9-enoyl
